Mitochondria
Organism: Homo sapiens
Source: HPA subcellular, location

Members (1098):
1. A4GALT, AARS2, AASS, AATK, ABAT, ABCB6, ABCB7, ABCB8, ABHD10, ABHD11, ABLIM2, ACAA2, ACAD9, ACADM, ACADS, ACADSB, ACADVL, ACAT1, ACKR4, ACO1, ACO2, ACOD1, ACOT1, ACOT2, ACOT8, ACSF3, ACSL4, ACSL5, ACSS3, ADAM28, ADAMTS12, ADCY1, ADCY4, ADGRF4, ADNP2, AFF1, AFG3L2, AFMID, AGK, AGPAT5, AIFM1, AIFM3, AIM2, AK2, AK3, AK4, AKAP1, ALAS1, ALDH18A1, ALDH1B1
2. ALDH1L2, ALDH4A1, ALDH5A1, ALDH6A1, ALDH7A1, ALKBH3, ALKBH7, ALMS1, AMBRA1, AMMECR1, AMT, ANAPC13, ANAPC2, ANGEL2, ANKRD13D, ANKRD33B, ANKRD34B, ANKRD34C, ANKRD44, ANKRD52, ANKRD63, APBB2, APCDD1L, APOO, APOOL, AREG, ARG2, ARGLU1, ARHGAP20, ARID4B, ARL2, ARL6IP4, ARMC1, ARMC10, ARMC12, ARMCX1, ARMCX2, AS3MT, ASB18, ATAD1, ATAD3A, ATAD3B, ATAD3C, ATG4D, ATP2B4, ATP5F1A, ATP5F1B, ATP5F1D, ATP5IF1, ATP5ME
3. ATP5MF, ATP5MG, ATP5MGL, ATP5MJ, ATP5MK, ATP5PB, ATP5PD, ATP5PF, ATP5PO, ATP6V1C2, ATPAF1, ATRNL1, AURKAIP1, B3GNT4, BAD, BCAT2, BCKDHB, BCKDK, BCL2, BCL2L1, BCL2L11, BCL2L13, BDH1, BMP6, BNIP3L, BOLA3, BPHL, BRD8, BRI3BP, BRPF3, BTN2A2, C10orf67, C14orf119, C18orf63, C1QBP, C1orf43, C2orf68, C5orf46, C5orf63, C6orf118, CA5B, CALHM2, CAMTA2, CAPN10, CARD16, CARD19, CARS2, CASP14, CASP3, CASP8
4. CASP9, CASQ1, CCDC120, CCDC184, CCDC191, CCDC51, CCDC90B, CCM2, CCN6, CCR7, CD101, CD300C, CD72, CDK5RAP1, CDRT4, CEACAM19, CEFIP, CEND1, CHAC1, CHCHD1, CHCHD10, CHCHD2, CHCHD3, CHCHD4, CHCHD5, CHCHD6, CHDH, CHST1, CIAPIN1, CIBAR1, CISD1, CKAP4, CKS1B, CKS2, CLPP, CLPX, CMC2, CMC4, CMPK2, CMSS1, CNKSR3, COA1, COA3, COA4, COA5, COA6, COA7, COASY, COQ3, COQ4
5. COQ5, COQ8A, COQ8B, COQ9, COX10, COX14, COX15, COX16, COX17, COX20, COX4I1, COX5B, COX6A1, COX6B1, COX6C, COX7A2L, CPNE2, CPOX, CPT1A, CPT2, CREB3L4, CREBL2, CREBZF, CS, CTDSP2, CTPS2, CTU2, CWC15, CYB5R1, CYC1, CYCS, CYP11B1, CYP11B2, CYP19A1, CYP1B1, CYP24A1, CYP27A1, CYP2E1, D2HGDH, DAND5, DAP, DAP3, DARS2, DBT, DCAF15, DCAF5, DDAH2, DDT, DDX28, DDX49
6. DECR1, DEFB119, DEGS1, DEPP1, DEPTOR, DGKA, DHFR, DHFR2, DHODH, DHRS2, DHRS3, DHRS7, DHTKD1, DHX30, DIABLO, DLAT, DLD, DLST, DMAC2, DMAC2L, DMGDH, DMRTA2, DNA2, DNAJA3, DNAJC11, DNASE1L2, DNLZ, DOK7, DOP1B, DPF1, DPY19L2, DPYSL4, DTYMK, DYNC2H1, EARS2, ECH1, ECHDC2, ECHS1, ECI1, ECI2, EFCAB2, EFCAB5, EFEMP1, EFNA2, EIF4E2, EIF4EBP2, ELK3, EML6, ENY2, ERAL1
7. ETFA, ETFB, ETFDH, ETHE1, EXD2, EXOG, FAHD1, FAM110B, FAM124B, FAM136A, FAM162A, FAM167A, FAM171B, FAM181B, FAM210A, FAM234A, FAM83F, FASTK, FASTKD1, FASTKD2, FASTKD3, FBP1, FBXL12, FBXO21, FBXW5, FDX1, FDXR, FGFR1OP2, FH, FHIP1B, FIS1, FKBP8, FMC1, FN3K, FOXB1, FOXK2, FOXN4, FOXRED1, FRAT2, FRMD6, FXN, FXYD2, GADD45GIP1, GART, GATB, GATD3, GATM, GCAT, GCDH, GDAP1
8. GFER, GFM1, GFM2, GHITM, GIT1, GJB2, GLCE, GLDC, GLOD5, GLRX5, GLS, GLUD1, GLUD2, GLUL, GLYATL2, GNG12, GPAA1, GPAM, GPAT2, GPATCH8, GPD2, GPN1, GPR87, GPT2, GPX4, GREB1, GREB1L, GRK6, GRPEL1, GRPEL2, GRSF1, GSE1, GSTP1, GTF3C4, GTPBP3, GTPBP6, GTPBP8, GUF1, HADH, HADHA, HADHB, HARS2, HAX1, HCCS, HDGFL2, HDHD5, HEATR1, HEATR6, HELB, HEXD
9. HHIPL2, HIBCH, HIGD1A, HIGD2A, HIGD2B, HINT2, HINT3, HIVEP1, HK1, HK2, HKDC1, HMGCS2, HMGN5, HNRNPLL, HPDL, HRC, HRNR, HS2ST1, HSCB, HSDL1, HSDL2, HSPA9, HSPB6, HSPBAP1, HSPD1, HTD2, HTRA2, IARS2, IBA57, ICA1L, ICAM3, IDH2, IDH3A, IDH3B, IDH3G, IDNK, IFI6, IFIT3, IFT140, IGSF22, IL18R1, ILF3, IMMP1L, IMMP2L, IMMT, IMPA2, INTS14, INTS6L, IRX6, ISCU
10. ISL1, ISOC2, ITGB5, ITPK1, IVD, JARID2, JTB, KATNAL1, KCNAB3, KCNJ3, KCNMB3, KCTD12, KCTD18, KCTD6, KGD4, KIAA0930, KIF16B, KIF21B, KLC2, KLC4, KLHL29, L2HGDH, LACTB, LANCL3, LARS2, LCA5, LETM1, LETMD1, LGALS2, LIAS, LINGO3, LONP1, LRIT3, LRP12, LRP4, LRPPRC, LRRC28, LRRC36, LRRC57, LRRIQ4, LRRK1, LUC7L, LYSMD2, M1AP, MACC1, MAFF, MAIP1, MALSU1, MANBAL, MAOA
11. MARCHF5, MAVS, MBLAC2, MBTPS2, MCAT, MCCC1, MCCC2, MCL1, MCU, MCUB, MDH2, ME2, MECR, METTL25, METTL27, METTL4, MFF, MFN1, MFN2, MGARP, MGME1, MGST1, MICOS10, MICOS13, MICU1, MICU2, MIEF1, MIGA1, MIPEP, MIX23, MMAB, MMUT, MOCOS, MORC3, MORN1, MPC1, MPDU1, MPPED2, MPST, MRM1, MRM3, MRPL1, MRPL10, MRPL11, MRPL12, MRPL14, MRPL15, MRPL18, MRPL19, MRPL2
12. MRPL20, MRPL21, MRPL22, MRPL23, MRPL28, MRPL34, MRPL36, MRPL37, MRPL38, MRPL39, MRPL40, MRPL41, MRPL42, MRPL43, MRPL44, MRPL45, MRPL46, MRPL47, MRPL48, MRPL50, MRPL51, MRPL52, MRPL53, MRPL54, MRPL57, MRPL58, MRPL9, MRPS10, MRPS11, MRPS14, MRPS15, MRPS16, MRPS18B, MRPS2, MRPS21, MRPS22, MRPS23, MRPS25, MRPS26, MRPS27, MRPS28, MRPS31, MRPS34, MRPS35, MRPS5, MRPS6, MRPS7, MRPS9, MT-CO1, MT-CYB
13. MT-ND4, MT-ND4L, MTARC1, MTCH2, MTERF1, MTERF3, MTERF4, MTFP1, MTFR1, MTFR1L, MTG1, MTHFD1L, MTHFD2, MTIF2, MTIF3, MTPAP, MTRFR, MTX1, MTX2, MTX3, MUL1, MXD1, MXRA5, MYBPH, MYCBP, MYD88, MYH10, MYL3, MYMX, MYO19, MYOM2, MYORG, NACC2, NADK2, NAGS, NARS2, NAT14, NAT8L, NDUFA1, NDUFA10, NDUFA11, NDUFA12, NDUFA13, NDUFA2, NDUFA4, NDUFA4L2, NDUFA5, NDUFA7, NDUFA8, NDUFA9
14. NDUFAB1, NDUFAF1, NDUFAF2, NDUFAF4, NDUFAF8, NDUFB1, NDUFB11, NDUFB2, NDUFB4, NDUFB5, NDUFB6, NDUFB8, NDUFB9, NDUFC1, NDUFC2, NDUFC2-KCTD14, NDUFS1, NDUFS2, NDUFS3, NDUFS4, NDUFS8, NDUFV1, NDUFV2, NDUFV3, NGDN, NGRN, NHLRC4, NIPSNAP2, NIT1, NLGN2, NLN, NLRP4, NLRX1, NME4, NMNAT3, NNT, NOA1, NOD1, NOL7, NR3C1, NRDE2, NRP1, NSD3, NT5DC3, NUBPL, NUDT9, OAT, OCIAD2, OGDH, OMA1
15. OPA1, ORAI2, OSGEPL1, OTC, OTULIN, OXA1L, OXCT1, OXSM, P4HA1, PACRG, PACS2, PAGE1, PAGE5, PAK5, PALLD, PAM16, PAPSS2, PARL, PARP9, PARS2, PC, PCBP3, PCCA, PCDHA5, PCDHAC2, PCF11, PCK2, PCMTD2, PCP4L1, PCYOX1L, PDCD2L, PDE1C, PDF, PDHA1, PDHA2, PDHB, PDHX, PDK2, PDK3, PDP1, PDP2, PDPN, PDPR, PDZRN4, PEMT, PET100, PFDN2, PFKL, PGAM5, PGF
16. PGM2L1, PHB1, PHB2, PHYHIP, PHYKPL, PIK3CA, PILRB, PINX1, PITRM1, PIWIL4, PLAAT2, PLAAT3, PLD5, PLEKHJ1, PLEKHO1, PLGRKT, PLK2, PLSCR3, PLXNC1, PMPCA, PMPCB, PNKD, PNMA6A, PNPLA3, PNPT1, POLDIP2, POLG, POLG2, POLR1G, POLRMT, PPA2, PPCS, PPFIBP2, PPIF, PPM1K, PPOX, PPP1R3D, PPP1R3E, PRDX1, PRDX3, PRDX5, PRELID1, PRODH, PRORP, PRR19, PSMB4, PSMB6, PSMG4, PTCD1, PTCD3
17. PTPMT1, PTRH2, PUS1, PUS10, PYCR2, PYROXD2, QDPR, QTRT1, RAB5IF, RAD51, RAD51C, RALGAPA1, RARS2, RASGEF1C, RASSF8, RBFA, RCAN2, RDH13, REXO2, RGS7, RHOT2, RICTOR, RIMS3, RMDN3, RMND1, RNF10, RNF115, RNF138, RNF144B, RPGR, RPL7L1, RPS6KA6, RPUSD4, RRP15, RSAD1, RTKN, RTKN2, RTP3, S100A10, S1PR4, SAMD13, SAMM50, SARDH, SARM1, SARS2, SBK3, SCO2, SDC3, SDHA, SDHAF1
18. SDHAF2, SDHAF3, SDHAF4, SDHB, SDS, SEL1L3, SELENOO, SERPINB7, SETD3, SFXN1, SFXN2, SFXN3, SFXN4, SFXN5, SGIP1, SH3GL3, SHMT2, SIAH1, SIAH3, SIRT1, SIRT5, SLC11A1, SLC11A2, SLC22A4, SLC22A5, SLC25A10, SLC25A13, SLC25A14, SLC25A16, SLC25A18, SLC25A19, SLC25A20, SLC25A22, SLC25A23, SLC25A24, SLC25A25, SLC25A26, SLC25A27, SLC25A3, SLC25A31, SLC25A32, SLC25A34, SLC25A35, SLC25A36, SLC25A37, SLC25A4, SLC25A42, SLC25A44, SLC25A46, SLC25A5
19. SLC25A51, SLC25A52, SLC25A6, SLC27A1, SLC27A3, SLC37A4, SLC3A1, SLC41A1, SLC44A1, SLC51B, SLC6A13, SLC6A14, SLC6A17, SLC6A2, SLIRP, SLITRK3, SMDT1, SMIM12, SMPDL3A, SMYD2, SNPH, SNX19, SOD2, SOX4, SP140, SP9, SPACA7, SPATA18, SPATA2L, SPATA31G1, SPATA9, SPMIP4, SPMIP5, SPSB3, SQOR, SRBD1, SS18L2, SSBP1, STARD7, STMP1, SUCLA2, SUCLG1, SUCLG2, SUPV3L1, SUV39H2, SYNJ2BP, TACO1, TAGLN, TAOK3, TAPBP
20. TBC1D15, TBC1D32, TBRG4, TCIRG1, TEFM, TEX10, TFAM, TFAP4, TFB2M, TFCP2L1, THAP3, THAP9, THNSL1, TIMM10, TIMM13, TIMM17A, TIMM17B, TIMM23, TIMM29, TIMM44, TIMM50, TIMM8A, TIMM9, TIMMDC1, TMCO6, TMEM11, TMEM126B, TMEM132A, TMEM141, TMEM144, TMEM176A, TMEM179, TMEM18, TMEM223, TMEM70, TMEM71, TMIGD1, TMLHE, TMPPE, TNNC1, TNRC18, TOMM20, TOMM22, TOMM34, TOMM40, TOMM5, TOMM6, TOMM70, TOP1MT, TPPP
21. TRABD, TRAF6, TRAM1L1, TRAP1, TRIAP1, TRIM3, TRIT1, TRMT10C, TRMT12, TRMT61A, TRMU, TRNT1, TRPT1, TSFM, TSPO, TST, TTC19, TTC27, TTC32, TTC9B, TTLL4, TUFM, TXN2, TXNDC16, TXNRD2, TYW5, UBE2H, UBE3B, UCP2, UGP2, UGT8, UNG, UPP2, UQCC2, UQCC3, UQCC5, UQCC6, UQCRC1, UQCRC2, UQCRFS1, UQCRQ, USP48, USP54, VARS2, VASN, VDAC2, VDAC3, VPS13A, VPS26C, VPS35L
22. VWA5B1, WARS2, WDR26, WDR70, WIPF3, WSB1, XAF1, XK, XKR9, XPNPEP3, YARS2, YIPF2, YJEFN3, YKT6, YME1L1, YRDC, ZBED2, ZBTB3, ZBTB6, ZC2HC1C, ZCCHC24, ZKSCAN1, ZMAT2, ZMIZ2, ZNF19, ZNF200, ZNF211, ZNF217, ZNF223, ZNF230, ZNF26, ZNF428, ZNF445, ZNF467, ZNF48, ZNF596, ZNF608, ZNF615, ZNF625, ZNF7, ZNF710, ZNF782, ZNF787, ZNF862, ZNF875, ZNFX1, ZNHIT3, ZZEF1